Curated chemical-gene interactions, Comparative Toxicogenomics Database
Organism: Mus musculus

Interactions in context:
- the compound binds to and results in decreased activity of CYSLTR1 protein (PMID 11705452)
- the compound inhibits the reaction [Leukotriene D4 binds to CYSLTR1 protein] (PMID 11705452)
- the compound inhibits the reaction [[Oxygen deficiency co-treated with Blood Glucose deficiency] results in decreased expression of OCLN mRNA] (PMID 31816286)
- the compound inhibits the reaction [[Oxygen deficiency co-treated with Blood Glucose deficiency] results in decreased expression of OCLN protein] (PMID 31816286)
- the compound inhibits the reaction [[Oxygen deficiency co-treated with Blood Glucose deficiency] results in decreased expression of TJP1 mRNA] (PMID 31816286)
- the compound inhibits the reaction [[Oxygen deficiency co-treated with Blood Glucose deficiency] results in decreased expression of TJP1 protein] (PMID 31816286)

Effects on cell and tissue processes:
- the compound inhibits the reaction [[Oxygen deficiency co-treated with Blood Glucose deficiency] results in decreased maintenance of blood-brain barrier], in Blood-Brain Barrier (PMID 31816286)

Compound: zafirlukast (MeSH C062735)
